Citric acid cycle: reactions of human microbiome metabolites

Source: MiMeDB, the Microbial Metabolites Database

Reactions (main precursor => main product)
Citric acid => Isocitric acid; enzyme: aconitase 1, soluble; type: aconitate hydratase; source KEGG; VMH
Oxoglutaric acid => Carbon dioxide; enzyme: dihydrolipoamide dehydrogenase; type: 2-oxoglutarate dehydrogenase; source KEGG; VMH